# G10541 + H2O <=> D-Mannose + G10542
KEGG reaction R06151

Equation
G10541 + H2O <=> D-Mannose + G10542

Compounds
- H2O (C00001, H2O)
- D-Mannose (C00159, C6H12O6)

Enzymes
- mannan 1,2-(1,3)-alpha-mannosidase (EC 3.2.1.77)
